Trans-D3-cis-D9-hexadecenoyl-ACPs (cpd28277) in ModelSEED biochemistry

formula C27H46N2O8PRS, charge -2; SMILES *[NH2+][C@@H](COP(=O)([O-])OCC(C)(C)[C@@H](O)C(=O)NCCC(=O)NCCSC(=O)/C=C/CCCCC/C=C\CCCCCC)C(*)=O

Synonyms: O-[S-(2E,9Z-hexadecadienoylpantetheine)-4'-phosphoryl]-L-serine residue; a (2E,9Z)-hexadeca-2,9-dienoyl-[acp]; a trans-delta3-cis-delta9-hexadecenoyl-[acp]

MetaCyc Trans-D3-cis-D9-hexadecenoyl-ACPs; ChEBI 138403; BiGG t3c9palmeACP

Formed in:
- 3-hydroxy-cis-D9-hexaecenoyl-ACPs <=> H2O + Trans-D3-cis-D9-hexadecenoyl-ACPs (rxn21014, EC 4.2.1.59)
- NAD + Palmitoleoyl-ACPs <=> NADH + 3 H+ + Trans-D3-cis-D9-hexadecenoyl-ACPs (rxn44401)
Consumed in:
- NADPH + 3 H+ + Trans-D3-cis-D9-hexadecenoyl-ACPs <=> NADP + Palmitoleoyl-ACPs (rxn21015, EC 1.3.1.10)